Regulon: VVA0138 regulon
Species: Vibrio vulnificus CMCP6
Database: RegPrecise 3
Biological process: Sugar utilization
Regulator family: LacI
Regulator locus tag: VV21297
Regulog: VVA0138 - Vibrionales
Regulator type: Transcription factor
Regulation mode: repressor
Size: 5 genes in 4 operons
Method: comparative genomics reconstruction; positions are relative to the first gene's start codon

Regulated operons:
- VV21296. Site: AAAAGAAAGCGCTTTCTTTT at -35 (score 7.5). Genes: VV21296: Hypothetical protein.
- VV21297. Site: ACAAGCAAGCGCTTTCTTTG at -203 (score 6.6). Genes: VV21297: Predicted transcriptional regulator, LacI family.
- VV21298-VV21300. Sites: CAAAGAAAGCGCTTGCTTGT at -229 (score 6.6); AAAAGAAAGCGCTTTCTTTT at -57 (score 7.5). Genes: VV21298: Exo-beta-1,3-glucanase; VV21300: Beta-glucanase precursor (EC 3.2.1.73).
- VV21301. Sites: CCGAGAAAGCGCTTTCTTTG at -225 (score 6.1); TAAAGAAAGCGCTTTCTTTT at -49 (score 7.2). Genes: VV21301: Putative maltoporin.
